PARVG (Homo sapiens): relations recorded in Comparative Toxicogenomics Database

PARVG is affected by (-)-epigallocatechin 3-gallate [PMID 22079256]; Aflatoxin B2 alpha [PMID 30157460]; N(alpha)-methyl-L-tryptophan [PMID 31054353]; aflatoxin B1 [PMID 27153756]; all-trans-retinoic acid [PMID 33167477]; beauvericin [PMID 32407736]; benzo[a]pyrene [PMID 27901495, 30157460]; benzo[e]pyrene [PMID 30157460]; bisphenol A [PMID 31601247]; caffeine [PMID 35688186]; calcitriol [PMID 26485663]; enniatin [PMID 32407736]; methapyrilene [PMID 30157460]; nickel atom [PMID 25583101]; ozone [PMID 35430440]; potassium chromate [PMID 22079256]; sodium arsenite [PMID 29301061]; valproic acid [PMID 29154799].